GCN2/eIF2A/ATF4 Pathway in the Liver and Induction of FGF21 in Young Goats Fed a Protein- and/or Phosphorus-Reduced Diet
Modulation of GCN2/eIF2α/ATF4 Pathway in the Liver and Induction of FGF21 in Young Goats Fed a Protein- and/or Phosphorus-Reduced Diet. Sarah L. Weber, et al. Int J Mol Sci. 2023 Apr;24(8):7153. PMC10138370, F6

De novo serine–glycine biosynthesis. ATF4 leads to an increase in the expression of enzymes involved in serine–glycine synthesis. 3-PG is converted into serine and glycine by four enzymatic reactions. 3-PG (3-phosphoglycerate); PHGDH (phosphoglycerate dehydrogenase); 3-PHP (3-phosphohydroxypyruvate); PSAT1 (phosphoserine aminotransferase 1); 3-PS (3-phosphoserine); PSPH (phosphoserine phosphatase); SHMT1/2 (serine hydroxymethyltransferase 1/2).

Automatic matches of the figure's words to Homo sapiens gene names (unchecked): PHGDH, TF, PSAT1, TES, PSPH, SHMT1, SHMT2
